tRNA 2-thiouridine synthesizing protein D
KEGG ortholog K07235
Symbol: tusD, dsrE
EC: 2.8.1.-

Pathways:
* Sulfur relay system (map04122)

Functional classification:
* KEGG Orthology (KO) > Brite Hierarchies > Protein families: genetic information processing > Transfer RNA biogenesis
* Transfer RNA biogenesis > Prokaryotic type > tRNA modification factors > Thiolation factors

Genes in model organisms:
* Escherichia coli K-12 MG1655: tusD
* Pseudomonas aeruginosa PAO1: PA2605

Cross-references:
* COG: COG1553

References:
* Ikeuchi Y et al. Mechanistic insights into sulfur relay by multiple sulfur mediators involved in thiouridine biosynthesis at tRNA wobble positions. Mol Cell 21:97-108 (2006) doi:10.1016/j.molcel.2005.11.001
